Candidate Homo sapiens genes, from OCR of the figure and alias matching: ISCU, NFU1, IBA57, BOLA3, HSCB, GLRX5, FES, AMT, LIAS, APOH, GCSH, LIPT2, LIPT1, GLDC, FAS

Caption: Metabolic pathway of the glycine cleavage enzyme system and the synthesis of its lipoate cofactor. Disorders of components of the glycine cleavage enzyme (GLDC and AMT) cause classic NKH. Disorders of the biosynthesis of lipoyl-H (LIAS, GLRX5, BOLA3) cause variant NKH.
Paper: Variant non ketotic hyperglycinemia is caused by mutations in LIAS, BOLA3 and the novel gene GLRX5. Peter R. Baker, et al. Brain. 2014 Feb;137(2):366-379. PMC3914472, F1
Pathway figure: Metabolic pathway of the glycine cleavage enzyme system and the synthesis of its lipoate cofactor
